Phospholipid metabolism in Prochlorococcus marinus (strain NATL2A)

Class: Lipid metabolism

Member: Glycerol-3-phosphate acyltransferase, gene plsY (PMN2A_0898), UniProt Q46JD9, EC 2.3.1.275
  an acyl phosphate + sn-glycerol 3-phosphate = a 1-acyl-sn-glycero-3-phosphate + phosphate [RHEA:34075]
  Location: Cell inner membrane; Multi-pass membrane protein
  Evidence for the pathway: by sequence model
